A lipid-related gene of Macaca mulatta (LIPID MAPS Proteome Database).

GO component: cytosol (IEA)
Domains: Alpha/Beta hydrolase fold; BAAT/Acyl-CoA thioester hydrolase C-terminal

Name of this entry: ACOT6, acyl-CoA thioesterase 6 (Macaca mulatta).